# Rheumatoid arthritis
KEGG disease H00630
Category: Immune system disease

Rheumatoid arthritis (RA) is a common autoimmune disease that primarily manifests as chronic inflammatory arthropathy. Persistent synovitis leads to cartilage destruction, bone erosions and periarticular decalcification, subsequently resulting in impaired joint function. It is more common between the ages of 35 and 50 years, affecting three times more women than men. Susceptibility to RA is genetically determined with multiple genes contributing. Inheritance of HLA DRB1 alleles encoding a distinctive five-amino-acid sequence known as the "shared epitope" (SE) is the best characterized genetic risk factor. The mechanism by which the SE alleles contribute to the development of RA is not very clear. It has been postulated that the presence of these conserved sequences in the antigen-binding groove alters the way antigenic peptides are bound to and presented to T-cell lymphocytes. This, in turn, may trigger abnormal immune responses and lead to RA. Malignant rheumatoid arthritis (MRA) is defined as RA with systemic vasculitis or other severe extra-articular manifestations. MRA is commonly referred to as rheumatoid vasculitis in the United States and Europe.

Genes
* HLA-DRB1 (major histocompatibility complex, class II, DR beta 1)
* PTPN22 (protein tyrosine phosphatase non-receptor type 22)
* CIITA (class II major histocompatibility complex transactivator)
* CD244 (CD244 molecule)
* SLC22A4 (solute carrier family 22 member 4)
* IRF5 (interferon regulatory factor 5)
* NFKBIL1 (NFKB inhibitor like 1)
* IL10 (interleukin 10)
* (JIA) IL6 (interleukin 6)
* (JIA) MIF (macrophage migration inhibitory factor)

Pathways
* Antigen processing and presentation (hsa04612)
* Toll-like receptor signaling pathway (hsa04620)
* C-type lectin receptor signaling pathway (hsa04625)
* Th17 cell differentiation (hsa04659)
* IGSF CAM signaling (hsa04517)

Networks
* Efferocytosis (nt06535)
* IgSF CAM signaling (nt06546)

Drugs
* Triamcinolone acetonide
* Dexamethasone
* Dexamethasone sodium phosphate
* Hydrocortisone
* Hydrocortisone sodium succinate
* Prednisolone
* Prednisolone sodium phosphate
* Prednisone
* Sulfasalazine
* Indomethacin
* Methylprednisolone
* Methylprednisolone sodium succinate
* Methylprednisolone acetate
* Naproxen
* Naproxen sodium
* Corticotropin
* Cortisone acetate
* Methotrexate
* Methotrexate sodium
* Rituximab
* Celecoxib
* Abatacept
* Etanercept
* Infliximab
* Adalimumab
* Certolizumab pegol
* Golimumab
* Anakinra
* Tocilizumab
* Sarilumab
* Cyclosporine
* Tofacitinib citrate
* Baricitinib
* Upadacitinib hydrate
* Leflunomide
* Azathioprine
* Diclofenac sodium and misoprostol
* Piroxicam
* Fenoprofen calcium
* Flurbiprofen
* Oxaprozin
* Ibuprofen and famotidine
* Naproxen and esomeprazole magnesium
* Meclofenamate sodium
* Auranofin
* Salsalate
* Hydroxychloroquine sulfate
* Lobenzarit sodium

Disease pathway maps
* Rheumatoid arthritis (hsa05323)

Subgroups
* Juvenile idiopathic arthritis (JIA)
* Malignant rheumatoid arthritis (MRA)

Classification
* Human diseases in ICD-11 classification > 15 Diseases of the musculoskeletal system or connective tissue > Arthropathies > Inflammatory arthropathies > FA20  Rheumatoid arthritis
* Pathway-based classification of diseases > Cellular processes > nt06546  IgSF CAM signaling
* Pathway-based classification of diseases > Cellular processes > nt06535  Efferocytosis

Cross-references
* ICD-11: FA20
* MeSH: D001172
* OMIM: 180300

References
* Chung IM et al. Rheumatoid Arthritis: The Stride from Research to Clinical Practice. Int J Mol Sci 17:E900 (2016) PMID:27338350 [gene, drug]
* Boissier MC et al. Rheumatoid arthritis: from autoimmunity to synovitis and joint destruction. J Autoimmun 39:222-8 (2012) doi:10.1016/j.jaut.2012.05.021
* Tokuhiro S et al. An intronic SNP in a RUNX1 binding site of SLC22A4, encoding an organic cation transporter, is associated with rheumatoid arthritis. Nat Genet 35:341-8 (2003) doi:10.1038/ng1267
* Dawidowicz K et al. The interferon regulatory factor 5 gene confers susceptibility to rheumatoid arthritis and influences its erosive phenotype. Ann Rheum Dis 70:117-21 (2011) doi:10.1136/ard.2010.129171
* Begovich AB et al. A missense single-nucleotide polymorphism in a gene encoding a protein tyrosine phosphatase (PTPN22) is associated with rheumatoid arthritis. Am J Hum Genet 75:330-7 (2004) doi:10.1086/422827
* Marinou I et al. Association of interleukin-6 and interleukin-10 genotypes with radiographic damage in rheumatoid arthritis is dependent on autoantibody status. Arthritis Rheum 56:2549-56 (2007) doi:10.1002/art.22814
* Swanberg M et al. MHC2TA is associated with differential MHC molecule expression and susceptibility to rheumatoid arthritis, multiple sclerosis and myocardial infarction. Nat Genet 37:486-94 (2005) doi:10.1038/ng1544
* Okamoto K et al. Identification of I kappa BL as the second major histocompatibility complex-linked susceptibility locus for rheumatoid arthritis. Am J Hum Genet 72:303-12 (2003) doi:10.1086/346067
* Suzuki A et al. Functional SNPs in CD244 increase the risk of rheumatoid arthritis in a Japanese population. Nat Genet 40:1224-9 (2008) doi:10.1038/ng.205
* Abe Y et al. Clinical characteristics and social productivity levels of patients with malignant rheumatoid arthritis based on a nationwide clinical database in Japan:  annual survey from 2003 to 2013. Mod Rheumatol 31:621-628 (2021) PMID:32657636 [MRA]
